Relations of Homo sapiens LINC01000 in Comparative Toxicogenomics Database, through Pathway Commons
Gene-to-gene relations here were derived automatically, often by joining two papers through a shared chemical. They need not mean that one gene acts on the other.

LINC01000 has its expression controlled by INS [PMID 28628672].
LINC01000 is affected by 3-isobutyl-1-methyl-7H-xanthine [PMID 28628672]; 4,4'-sulfonyldiphenol [PMID 28628672]; Lactic Acid [PMID 30851411]; N,N-diethyl-m-toluamide [PMID 28991164]; bisphenol A [PMID 28628672]; bisphenol F [PMID 28628672]; butanal [PMID 26079696]; cadmium dichloride [PMID 26472689]; cisplatin [PMID 27594783]; dexamethasone [PMID 28628672]; dicrotophos [PMID 28302478]; fipronil [PMID 28991164]; indometacin [PMID 28628672]; methylmercury chloride [PMID 28001369]; pentanal [PMID 26079696]; thimerosal [PMID 27188386]; valproic acid [PMID 28001369].